Reaction: H2O2 (MNXM732620) + Oxidized-Polyvinyl-Alcohol (MNXM735580) = POLYVINYL-ALCOHOL (MNXM734302) + O2 (MNXM735438)
Not balanced or not checked.
Compounds:
- H2O2 (MNXM732620; chebi:16240), H2O2, charge 0, SMILES [H]OO[H]
- Oxidized-Polyvinyl-Alcohol (MNXM735580; seedM:cpd27747), C5H6O2*2, charge 0, SMILES [*]CC(=O)C=C(O)C[*]
- POLYVINYL-ALCOHOL (MNXM734302; seedM:cpd27805), C5H10O2*2, charge 0, SMILES [*]CC(O)CC(O)C[*]
- O2 (MNXM735438; chebi:15379), O2, charge 0, SMILES O=O

The same reaction in each source database:
- ModelSEED: O2 + POLYVINYL-ALCOHOL = H2O2 + 2 H+ + Oxidized-Polyvinyl-Alcohol

Names: dehydrogenase, polyvinyl alcohol; POLYVINYL-ALCOHOL-OXIDASE-RXN.c; PVA oxidase; polyvinyl-alcohol oxidase; polyvinyl-alcohol:oxygen oxidoreductase
EC numbers: 1.1.3.30 (polyvinyl-alcohol oxidase)
Source identifiers: ModelSEED rxn20605
MetaNetX MNXR175657
